Subunit: DAPK3
Organism: Homo sapiens

Complexes listed under this subunit:
1. DAPK3 x2 [PDB; PDB:5vja, PDB:1yrp, PDB:5a6n, PDB:5a6o, PDB:2j90]